Equation: (1S,2S)-OPC-8 + NADP(+) = (9S,13S,15Z)-12-oxophyto-10,15-dienoate + NADPH + H(+)
Participants:
- (1S,2S)-OPC-8 [8-[(1S,2S)-3-oxo-2-{(Z)-pent-2-en-1-yl}cyclopentyl]octanoate]: CHEBI:191855; formula C18H29O3, charge -1; SMILES CC/C=C\C[C@@H]1C(=O)CC[C@@H]1CCCCCCCC(=O)[O-]
- NADP(+) [NADP(3−)]: CHEBI:58349; formula C21H25N7O17P3, charge -3; SMILES NC(=O)c1ccc[n+]([C@@H]2O[C@H](COP(=O)([O-])OP(=O)([O-])OC[C@H]3O[C@@H](n4cnc5c(N)ncnc54)[C@H](OP(=O)([O-])[O-])[C@@H]3O)[C@@H](O)[C@H]2O)c1
- (9S,13S,15Z)-12-oxophyto-10,15-dienoate [(15Z)-12-oxophyto-10,15-dienoate]: CHEBI:57411; formula C18H27O3, charge -1; SMILES CC/C=C\C[C@@H]1C(=O)C=C[C@@H]1CCCCCCCC(=O)[O-]
- NADPH [NADPH(4−)]: CHEBI:57783; formula C21H26N7O17P3, charge -4; SMILES NC(=O)C1=CN([C@@H]2O[C@H](COP(=O)([O-])OP(=O)([O-])OC[C@H]3O[C@@H](n4cnc5c(N)ncnc54)[C@H](OP(=O)([O-])[O-])[C@@H]3O)[C@@H](O)[C@H]2O)C=CC1
- H(+) [hydron]: CHEBI:15378; formula H, charge 1; SMILES [H+]
Reaction SMILES (left to right): CC/C=C\C[C@@H]1C(=O)CC[C@@H]1CCCCCCCC(=O)[O-].NC(=O)C1=CC=C[N+]([C@@H]2O[C@H](COP(=O)([O-])OP(=O)([O-])OC[C@H]3O[C@@H](N4C=NC5=C4N=CN=C5N)[C@H](OP(=O)([O-])[O-])[C@@H]3O)[C@@H](O)[C@H]2O)=C1>>CC/C=C\C[C@@H]1C(=O)C=C[C@@H]1CCCCCCCC(=O)[O-].NC(=O)C1=CN([C@@H]2O[C@H](COP(=O)([O-])OP(=O)([O-])OC[C@H]3O[C@@H](N4C=NC5=C4N=CN=C5N)[C@H](OP(=O)([O-])[O-])[C@@H]3O)[C@@H](O)[C@H]2O)C=CC1.[H+]
Status: approved, chemically balanced.

Enzymes curated in Swiss-Prot (7 proteins, 3 organisms):
- Arabidopsis thaliana (Mouse-ear cress): OPR2 (Q8GYB8; experimental; PMID:10872231); OPR1 (Q8LAH7; experimental; PMID:10872231, PMID:9346960); OPR3 (Q9FUP0; experimental; PMID:10872231, PMID:11094980)
- Oryza sativa subsp. japonica (Rice): OPR7 (Q6Z965; physiological direction right-to-left; experimental; PMID:17938955); OPR1 (Q84QK0; physiological direction left-to-right; experimental; PMID:12569412, PMID:17938955)
- Solanum lycopersicum (Tomato) (Lycopersicon esculentum): OPR3 (Q9FEW9); OPR1 (Q9XG54; experimental; PMID:10574986)

Literature: PMID:10574986, PMID:16664582, PMID:9346960, PMID:11094980, PMID:17938955, PMID:10872231

Enzyme classification: EC 1.3.1.42, 12-oxophytodienoate reductase
Gene Ontology function: GO:0016629 12-oxophytodienoate reductase activity
Cross-references: MetaCyc 12-OXOPHYTODIENOATE-REDUCTASE-RXN; KEGG R03401
Comment: "A novel stress-inducible 12-oxo-phytodienoate reductase from Arabidopsis thaliana provides a potential link between brassinosteroid-action and jasmonic acid synthesis." Muessig C., Biesgen C., Lisso J., Uwer U., Weiler E.W., Altmann T. J. Plant Physiol. 157:143-152(2000)
Rhea entry RHEA:21888.
